Pathway figure: Unfolded protein response (UPR) signaling during bacterial infection
Paper: Insights Into the Role of Endoplasmic Reticulum Stress in Infectious Diseases. Ji-Ae Choi, et al. Front Immunol. 2019;10:3147. PMC7005066, F1
Automatic matches of the figure's words to Homo sapiens gene names (unchecked): ATF6, EIF2A, ATF4, TLR2, CXCR1, FADD, CA1

Caption: Schematic overview of unfolded protein response (UPR) signaling during bacterial infection. (A) Three ER stress sensors–IRE1, PERK, and ATF6–are activated when the accumulation of misfolded protein aggregates promotes recruitment of BiP. Bacterial infection and toxins activate the UPR. (B) During mycobacterial infection, co-translocated calreticulin and ERp57 form a complex with TNFR1 and CXCR1 in the plasma membrane, leading to apoptosis, and suppression of intracellular Mtb. The interaction of Par-4 and BiP leads to apoptosis by inducing Mtb-mediated ER stress and activating the FADD/caspase-8/-3 pathway. The mycobacterial antigens HBHA and ESAT-6 affect the ER membrane and induce the release of Ca2+ from the ER to mitochondria, leading to the production of reactive oxygen species and apoptosis.
